DTTP biosynthesis in Vibrio vulnificus (strain YJ016)

Class: Pyrimidine metabolism

Member: Thymidylate synthase, gene thyA (VV0679), UniProt Q7MNN6, EC 2.1.1.45
  dUMP + (6R)-5,10-methylene-5,6,7,8-tetrahydrofolate = 7,8-dihydrofolate + dTMP [RHEA:12104]
  Location: Cytoplasm
  Evidence for the pathway: by sequence model
